Kluyveromyces_marxianus-GEM: Sulfur metabolism
Organism: Kluyveromyces marxianus
3 reactions and 4 genes.

1. 3'-Phospho-5'-adenylyl sulfate 3'-phosphohydrolase, EC 3.1.3.7
   3-phospho-5-adenylyl sulfate + H2O → 5-adenylyl sulfate + phosphate  (cytoplasm)
   Genes: MET22 [KLMA_60279]

2. adenosine 3',5'-bisphosphate,sulphite:oxidized-thioredoxin oxidoreductase (3'-phosphoadenosine-5'-phosphosulfate -forming), EC 1.8.4.8
   3-phospho-5-adenylyl sulfate + TRX1 ⇌ adenosine 3',5'-bismonophosphate + H+ + sulphite + TRX1 disulphide  (cytoplasm)
   Genes: MET16 [KLMA_70271]

3. hydrogen-sulfide:NADP+ oxidoreductase, EC 1.8.1.2
   3 H+ + 3 NADPH + sulphite → 3 H2O + hydrogen sulfide + 3 NADP(+)  (cytoplasm)
   Genes: MET10 [KLMA_50471] and MET5 [KLMA_40494]